Organism: Bos taurus
Type: enzyme
General function: Involved in calcium ion binding
Specific function: Binds to photoactivated, phosphorylated RHO and terminates RHO signaling via G-proteins by competing with G-proteins for the same binding site on RHO (PubMed:8003967, PubMed:25205354). May play a role in preventing light-dependent degeneration of retinal photoreceptor cells (By similarity).

Associated metabolites:
Calcium

Protein: S-arrestin (gene SAG, UniProt P08168, BMDBP02804)